Candidate Homo sapiens genes, from OCR of the figure and alias matching: PINK1, ATP8A2, GTF2H1, SQSTM1, KHDRBS1, NUP62, DCTN4, DYNLL1, MAP1LC3A

Caption: Molecular mechanism of PINK1/Parkin pathway-mediated mitophagy in NAFLD. Mitochondrial-localized PINK1 senses depolarized mitochondria, and Parkin, an E3 ubiquitin ligase, participates in the mitophagy process. In the context of NAFLD, perturbations in the PINK1/Parkin pathway impede mitophagy. This triggers a series of downstream events, including the activation of inflammasomes, the formation of apoptotic bodies and the activation of hepatic stellate cells. The subsequent morphological and functional changes of mitochondria and the downstream pathological consequences, collectively demonstrate how the dysregulation of PINK1/Parkin-mediated mitophagy contributes to the progression of NAFLD. This figure was created using Biorender software (https://app.biorender.com/). PINK1, PTEN-induced putative kinase 1; NAFLD, non-alcoholic fatty liver disease; mtROS, mitochondrial reactive oxygen species; ΔΨm, mitochondrial membrane potential; LC3-II, membrane-bound microtubule-associated protein 3; p62/SQSTM1, sequestosome 1; Ub, ubiquitin
Paper: Mitophagy as a pivotal axis in non-alcoholic fatty liver disease: From pathogenic mechanisms to therapeutic strategies (Review). Yushu Huang, et al. Mol Med Rep. 2025 Nov;32(5). PMC12409231, F1
Pathway figure: Molecular mechanism of PINK1/Parkin pathway-mediated mitophagy in NAFLD
